A KEGG ortholog group

Pathways:
* beta-Lactam resistance (map01501)

Modules:
* Multidrug resistance, efflux pump MexAB-OprM (M00718)

Functional classification:
* KEGG Orthology (KO) > Brite Hierarchies > Protein families: genetic information processing > Transcription factors
* KEGG Orthology (KO) > Brite Hierarchies > Protein families: signaling and cellular processes > Antimicrobial resistance genes
* Transcription factors > Prokaryotic type > Helix-turn-helix > MarR family
* Antimicrobial resistance genes > Gene sets > Multipdrug resistance modules > Multidrug resistance, efflux pump MexAB-OprM

Name of this ortholog: MarR family transcriptional regulator, repressor of the mexAB-oprM multidrug resistance operon
KEGG ortholog K18131
Symbol: mexR

Genes in model organisms:
* Pseudomonas aeruginosa PAO1: mexR

Cross-references:
* COG: COG1846

References:
* Cao L et al. MexAB-OprM hyperexpression in NalC-type multidrug-resistant Pseudomonas aeruginosa: identification and characterization of the nalC gene encoding a repressor of PA3720-PA3719. Mol Microbiol 53:1423-36 (2004) doi:10.1111/j.1365-2958.2004.04210.x
* Fernandez L and Hancock RE. Adaptive and mutational resistance: role of porins and efflux pumps in drug resistance. Clin Microbiol Rev 25:661-81 (2012) doi:10.1128/CMR.00043-12
* Poole K and Srikumar R. Multidrug efflux in Pseudomonas aeruginosa: components, mechanisms and clinical significance. Curr Top Med Chem 1:59-71 (2001) doi:10.2174/1568026013395605
* Poole K et al. Expression of the multidrug resistance operon mexA-mexB-oprM in Pseudomonas aeruginosa: mexR encodes a regulator of operon expression. Antimicrob Agents Chemother 40:2021-8 (1996) PMID:8878574
